Functional roles, each with the reactions it catalyses.

Carbamate kinase (EC 2.7.2.2)
  rxn00114: ADP + 2 H+ + Carbamoylphosphate => ATP + CO2 + NH3
S-adenosylmethionine decarboxylase proenzyme (EC 4.1.1.50), eukaryotic
  rxn00127: S-Adenosyl-L-methionine + H+ => CO2 + S-Adenosylmethioninamine
S-adenosylmethionine decarboxylase proenzyme (EC 4.1.1.50), prokaryotic class 1A
  rxn00127: S-Adenosyl-L-methionine + H+ => CO2 + S-Adenosylmethioninamine
S-adenosylmethionine decarboxylase proenzyme (EC 4.1.1.50), prokaryotic class 1B
  rxn00127: S-Adenosyl-L-methionine + H+ => CO2 + S-Adenosylmethioninamine
Spermidine synthase (EC 2.5.1.16)
  rxn01406: Putrescine + S-Adenosylmethioninamine => H+ + 5-Methylthioadenosine + Spermidine
5'-methylthioadenosine nucleosidase (EC 3.2.2.16)
  rxn00143: H2O + S-Adenosyl-homocysteine <=> Adenine + S-Ribosylhomocysteine
  rxn01021: H2O + 5-Methylthioadenosine <=> Adenine + 5-Methylthio-D-ribose
Arginine decarboxylase (EC 4.1.1.19)
  rxn00322: L-Lysine + H+ => CO2 + Cadaverine
  rxn00405: L-Arginine + H+ => CO2 + Agmatine
4-aminobutyraldehyde dehydrogenase (EC 1.2.1.19)
  rxn01851: H2O + NAD + 4-Aminobutanal => NADH + 2 H+ + GABA
Arginine decarboxylase, catabolic (EC 4.1.1.19)
  rxn00405: L-Arginine + H+ => CO2 + Agmatine
Biosynthetic arginine decarboxylase (EC 4.1.1.19)
  rxn00405: L-Arginine + H+ => CO2 + Agmatine
Agmatinase (EC 3.5.3.11)
  rxn00858: H2O + Agmatine => Urea + Putrescine
Putrescine transport ATP-binding protein potG (TC 3.A.1.11.2)
  rxn05163: H2O [inside] + ATP [inside] + Putrescine [outside] => ADP [inside] + Phosphate [inside] + H+ [inside] + Putrescine [inside]
  rxn05175: H2O [inside] + ATP [inside] + Spermidine [outside] => ADP [inside] + Phosphate [inside] + H+ [inside] + Spermidine [inside]
Putrescine transport system permease protein potH (TC 3.A.1.11.2)
  rxn05163: H2O [inside] + ATP [inside] + Putrescine [outside] => ADP [inside] + Phosphate [inside] + H+ [inside] + Putrescine [inside]
  rxn05175: H2O [inside] + ATP [inside] + Spermidine [outside] => ADP [inside] + Phosphate [inside] + H+ [inside] + Spermidine [inside]
Putrescine transport system permease protein potI (TC 3.A.1.11.2)
  rxn05163: H2O [inside] + ATP [inside] + Putrescine [outside] => ADP [inside] + Phosphate [inside] + H+ [inside] + Putrescine [inside]
  rxn05175: H2O [inside] + ATP [inside] + Spermidine [outside] => ADP [inside] + Phosphate [inside] + H+ [inside] + Spermidine [inside]
Spermidine Putrescine ABC transporter permease component potC (TC_3.A.1.11.1)
  rxn05163: H2O [inside] + ATP [inside] + Putrescine [outside] => ADP [inside] + Phosphate [inside] + H+ [inside] + Putrescine [inside]
  rxn05175: H2O [inside] + ATP [inside] + Spermidine [outside] => ADP [inside] + Phosphate [inside] + H+ [inside] + Spermidine [inside]
Putrescine/proton symporter, putrescine/ornithine antiporter PotE
  rxn05687: H+ [outside] + Putrescine [outside] <=> H+ [inside] + Putrescine [inside]
  rxn10182: Ornithine [inside] + Putrescine [outside] <=> Ornithine [outside] + Putrescine [inside]
Ornithine decarboxylase (EC 4.1.1.17)
  rxn00470: Ornithine + H+ => CO2 + Putrescine
N-carbamoylputrescine amidase (3.5.1.53)
  rxn00853: H2O + 2 H+ + N-Carbamoylputrescine => CO2 + NH3 + Putrescine
Agmatine deiminase (EC 3.5.3.12)
  rxn01029: H2O + Agmatine => NH3 + N-Carbamoylputrescine
Spermine synthase (EC 2.5.1.22)
  rxn02061: Spermidine + S-Adenosylmethioninamine => H+ + 5-Methylthioadenosine + Spermine
Spermidine N1-acetyltransferase (EC 2.3.1.57)
  rxn09264: Acetyl-CoA + Spermidine <=> CoA + H+ + N1-Acetylspermidine
  rxn09265: Acetyl-CoA + Spermidine <=> CoA + H+ + N8-Acetylspermidine
Arginine/ornithine antiporter ArcD
  rxn10131: L-Arginine [outside] + Ornithine [inside] <=> L-Arginine [inside] + Ornithine [outside]

The SEED subsystem above is Polyamine Metabolism.
Class: Amino Acids and Derivatives > Arginine; urea cycle, polyamines